PTPN2 (protein tyrosine phosphatase, non-receptor type 2)
Signalling relations curated in SPIKE. Organism: Homo sapiens.

Downstream: PTPN2 inhibits (-) STAT3 by dephosphorylation [Lukosz 2009, PMID 19737086]
Downstream: PTPN2 inhibits (-) STAT1 by dephosphorylation [Lukosz 2009, PMID 19737086]
Downstream: PTPN2 inhibits (-) KDR by dephosphorylation [Lukosz 2009, PMID 19737086]
Interacts with: SFN [PMID 15778465]; CDC42 (Y2H) [PMID 17145710]; WASL (Y2H) [PMID 17145710]; STAT3 (IP) [PMID 16189514]; GHR [PMID 12907755]